CTH1 (SGD:S000002558)
Organism: Saccharomyces cerevisiae S288C
Type: Gene Ontology causal activity model

Annotated activities:
- CTH1 has mRNA binding [sequence similarity: PMID 15652485]
- CTH1 acts in negative regulation of mitochondrial translation (happens during cellular response to iron ion starvation) [direct assay: PMID 38779483]
- TIS11 acts in negative regulation of mitochondrial translation (happens during cellular response to iron ion starvation) [direct assay: PMID 38779483]
- CTH1 acts in nuclear-transcribed mRNA catabolic process [genetic interaction: PMID 15652485]
- CTH1 acts in intracellular iron ion homeostasis [genetic interaction: PMID 15652485]
- CTH1 has zinc ion binding [automatically integrated combinatorial: PMID 30358795]
Other statements:
- CTH1 (located in nucleus) [curator inference: PMID 15652485]